Regulon: GudR regulon
Organism: Bacillus clausii KSM-K16
Source: RegPrecise 3
Regulator type: Transcription factor
Regulation mode: repressor
Size: 7 genes in 3 operons
Method: comparative genomics reconstruction; positions are relative to the first gene's start codon
Biological process: Glucarate utilization; Galactarate utilization
Regulator family: GntR/Others
Regulator locus tag: ABC0472
Regulog: GudR - Bacillales

Regulated operons:
Operon kdgD-kgsD-tctB_Gud-tctA_Gud-tctC_Gud
  Site: TTAATTTGTCTTACAATAAAA at -51 (score 6.5)
  kdgD (ABC0471): 5-dehydro-4-deoxyglucarate dehydratase (EC 4.2.1.41)
  kgsD (ABC0470): Ketoglutarate semialdehyde dehydrogenase (EC 1.2.1.26)
  tctB_Gud (ABC0469): Tripartite tricarboxylate transporter family small permease component, putative transporter for glucarate
  tctA_Gud (ABC0468): Tripartite tricarboxylate transporter family large permease component, putative transporter for glucarate
  tctC_Gud (ABC0467): Tripartite tricarboxylate transporter family receptor, putative transporter for glucarate
Operon gudR
  Site: CCTATTTGTATTACAATTAAA at -63 (score 5.9)
  gudR (ABC0472): Transcriptional regulator for glucarate/galactarate utilization, GntR family
Operon ABC0466
  Site: TCTATTTGTCTTACAATTAAT at -50 (score 5.9)
  ABC0466: Putative mannonate dehydratase (EC 4.2.1.8)
